2-oxo-3-deoxygalactonate 6-phosphate aldolase (2-dehydro-3-deoxy-6-phosphogalactonate aldolase, dgoA, UniProt Q6BF16)

Organism: Escherichia coli K-12
EC: 4.1.2.21

Reactions catalysed:
2-dehydro-3-deoxy-D-galactonate 6-phosphate => Pyruvic acid + D-Glyceraldehyde 3-phosphate

Function:
Involved in catalytic activity. 2-dehydro-3-deoxy-D-galactonate 6-phosphate = pyruvate + D-glyceraldehyde 3-phosphate.